One subsystem of Ponce-de-Léon2013 - Genome scale metabolic model for Blattabacterium cuenoti (iMP240) (BioModels MODEL1311070000), a genome-scale metabolic model of Blattabacterium cuenoti: 1 reaction and 1 gene.

1. thiamine diphosphokinase, EC 2.7.6.2
   ATP_C10H12N5O13P3 + Thiamin_C12H17N4OS => AMP_C10H12N5O7P + H+_H + Thiamine diphosphate_C12H16N4O7P2S  (cytosol)
   Genes: BLBBGE_618

Subsystem: Thiamine Metabolism